Proposed reaction network for the electrochemical reduction of CO2 to various C1, C2, and C3+ products
The Chemistry
of CO2 Conversion: A Review. R. Gary Grim, et al. Chem Rev. 2026 Apr 21;126(9). PMC13178081, F2

Proposed reaction network for the electrochemical reduction of CO2 to various C1, C2, and C3+ products. The formation of the *CO intermediate is a key branching point for many reaction pathways. Adapted from ref . Copyright 2025 American Chemical Society. Although the figure reflects the consolidated, post-2020 understanding of CO2RR pathways, many of the mechanistic elements that define this network originated from pre-2020 work as shown in ref
